# CCNO
Type: protein
Organism: Homo sapiens
Identifier: P22674
Protein name: Cyclin-O

Curated causal relations that act on it:
1. CDK2 (Cyclin-dependent kinase 2) up-regulates the activity of CCNO by phosphorylation at Ser81 (PSAARGGsPLPGPAQ).
  Evidence (PMID 25364462; Homo sapiens, HEK-293 cell): Phosphorylation of cyclin O, a novel cyclin family protein containing a cyclin-like domain, is involved in the activation of cyclin-dependent kinase 2 This activity was reduced in cells overexpressing cyclin O, in which the 81st serine had been replaced with alanine (S81A). These results suggest that cyclin O is a novel cyclin family protein that regulates CDK2 kinase activity, which is mediated by the phosphorylation of the 81st serine residue of cyclin O CKD2 phosphorylates the 81st serine residue of cyclin O